Organism: Clostridium botulinum (strain Loch Maree / Type A3)

Sub-pathway: UMP from uracil
Step 1 of 1: Uracil phosphoribosyltransferase, gene upp (CLK_3320), UniProt B1KSR7, EC 2.4.2.9
  UMP + diphosphate = 5-phospho-alpha-D-ribose 1-diphosphate + uracil [RHEA:13017]
  Cofactors: Mg(2+)
  Regulation: Allosterically activated by GTP.
  Evidence for the pathway: by sequence model

Sub-pathway: UMP from uridine
Step 1 of 1: Uridine kinase, gene udk (CLK_1939), UniProt B1KXA7, EC 2.7.1.48
  uridine + ATP = UMP + ADP + H(+) [RHEA:16825]
  cytidine + ATP = CMP + ADP + H(+) [RHEA:24674]
  Location: Cytoplasm
  Evidence for the pathway: by sequence model

Pathway: UMP biosynthesis via salvage pathway (pyrimidine metabolism) in Clostridium botulinum (strain Loch Maree / Type A3).
